hsa-miR-491-3p
Organism: Homo sapiens
Identifier: MIMAT0004765

Regulation collected from pathway and interaction resources:
1. FOXO1 (Forkhead box protein O1) induces transcription of hsa-miR-491-3p [TransmiR; PMID 25749387]